# DDT + Oxygen <=> cis-2,3-Dihydrodiol 1,1,1-trichloro-2,2-bis(4'-chlorophenyl)ethane
KEGG reaction R05492

Equation
DDT + Oxygen <=> cis-2,3-Dihydrodiol 1,1,1-trichloro-2,2-bis(4'-chlorophenyl)ethane

Compounds
- Oxygen (C00007, O2)
- DDT (C04623, C14H9Cl5)
- cis-2,3-Dihydrodiol 1,1,1-trichloro-2,2-bis(4'-chlorophenyl)ethane (C06649, C14H11Cl5O2)

Substrate-product pairs
- DDT / cis-2,3-Dihydrodiol 1,1,1-trichloro-2,2-bis(4'-chlorophenyl)ethane (RC00267)

Enzymes
- (EC 1.14.99.-)

Comment
- DDT 2,3-dioxygenase
